Organism: Homo sapiens
Cofactors: Fe2+
EC: 1.14.99.36

Reactions catalysed
B-Carotene + Oxygen => Retinal

Function
Symmetrically cleaves beta-carotene into two molecules of retinal. The reaction proceeds in three stages, epoxidation of the 15,15'-double bond, hydration of the double bond leading to ring opening, and oxidative cleavage of the diol formed.

Enzyme or complex: Beta,beta-carotene 15,15'-monooxygenase (BCMO1, UniProt Q9HAY6)